Protein complexes predicted from mass spectrometry experiments, hu.MAP 3.0, confidence level 2 of 6 (1 is the highest)
Organism: Homo sapiens

Complex 07589.1: RBMS2, PUM2
Complex 07590.1: KLHL18, GPS1, ERCC8, CUL2, CUL3, ANKRD39, DCAF6, KLHL24, KCTD20, DCAF11, DCAF4, COPS9, DDB2, APPBP2, COPS5, FBXO17, FEM1C, LRR1, BTBD10, COPS4, BTBD2, BTBD1, DCAF16, KLHL42, KLHL13, FEM1B
Complex 07591.1: PNMA8A, PNMA1, MOAP1
Complex 07592.1: TMEM129, SLC35E2B, KCNA2, SLC12A5
Complex 07593.1: EIF2AK2, HDDC3
Complex 07594.1: IMPDH2, IMPDH1, TRIM6
Complex 07595.1: SVIL, TPM3
Complex 07596.1: LNP1, PFKFB2, PLEKHG5, BRAF, TFEB, PTPN3, YWHAQ, MARK3, CDC25B, YWHAB, SFN, HDAC4, YWHAG, YWHAE, YWHAZ, YWHAH, DMTN, SPIRE1, FOXO1, TIAM1, FAM53B, SMTNL2, ANKRD55, SAMD4B, KIAA0930, DENND4A, CDR2L, PTOV1, BAD, SPATA13, MARK1, PI4KB, SAMD4A, IRS2, GPSM3
Complex 07597.1: EWSR1, RP9
Complex 07598.1: PHLPP1, SGO1, WDR20, FERMT2
Complex 07599.1: TNNC1, C22orf39
Complex 07600.1: RUNDC3A, CBY2, RUNDC3B, EPDR1
Complex 07601.1: LRRTM2, SLITRK5, LRRTM3, NRROS, CNPY3
Complex 07602.1: TCERG1, ZNG1F, ZNG1A
Complex 07603.1: MATN2, APOC3, P0C0L4, ITIH1, THBS4, ADSS1
Complex 07604.1: WWP2, NUDT21, CPSF6, RC3H1, USP6NL, TMEM51
Complex 07605.1: CLCN4, NEK7, TMEM9
Complex 07606.1: FUOM, GBX1
Complex 07607.1: HSD17B4, TRIM59
Complex 07608.1: C8A, CCR1, INPP1, CC2D1A, EPHX3, CWH43
Complex 07609.1: HRG, CIRSR, IFI27L1
Complex 07610.1: DHX37, SRBD1, FSAF1, UTP14A
Complex 07611.1: P2RX6, HRG, UBE2U, PHF11
Complex 07612.1: GPR17, DOP1A, ARMC9
Complex 07613.1: TARBP2, AGO2, DICER1
Complex 07614.1: HDAC3, ETV3, HELZ, ERF, ANKRD11
Complex 07615.1: HNRNPR, PRMT8
Complex 07616.1: ACY3, NPDC1
Complex 07617.1: P36544, CLPP, ADI1, ADPRS
Complex 07618.1: ECD, TXNL4A, EFTUD2, EAPP, NCDN, ZNHIT2, AAR2, TSSC4
Complex 07619.1: BTF3, BTF3L4, NACA2
Complex 07620.1: STRN, MAP4K4, SLMAP, STRIP1, MINK1, CTTNBP2, SIKE1, PDCD10, STRN4, FGFR1OP2, STK26, CTTNBP2NL, TRAF3IP3, MOB4, STK24
Complex 07621.1: INSL3, RNF123, PNPLA1, UBAC1
Complex 07622.1: SNRNP200, ECD, EFTUD2, EAPP, PRPF8, SNRNP40, NCDN, AAR2, TSSC4
Complex 07623.1: SPATA20, ZNF566
Complex 07624.1: CYP2C8, CYP2C18, CYP2C19
Complex 07625.1: TUBA4A, NFXL1, ZNG1A, TCP11L1, GGT7
Complex 07626.1: TSPAN9, CD82, NAT8, Q9UHF3
Complex 07627.1: INTS3, NABP2, INIP
Complex 07628.1: FGB, GLUL, BLVRB, ADK, AKT1S1, SLK
